Meiosis is induced by the expression of the Inducer of MEiosis 1 (IME1) gene which is regulated by both mating type and nutrient starvation
Crossbreeding of Yeasts Domesticated for Fermentation: Infertility Challenges. Nobuo Fukuda. Int J Mol Sci. 2020 Nov;21(21):7985. PMC7662550, F2

Meiosis is induced by the expression of the Inducer of MEiosis 1 (IME1) gene which is regulated by both mating type and nutrient starvation. In nutrient-rich environments, IME1 is suppressed by the activities of target of rapamycin complex I (TORC1) and protein kinase A (PKA). While IME1 expression is activated by starvation signaling, it is also repressed by the gene products of the Regulator of MEiosis 1 (RME1) and IME1 Regulatory Transcripts (IRT1). In both haploid cells (MATa and MATα), the absence of the a1-α2 complex permits expression of the RME1 gene. Then Rme1 transcribes a long noncoding RNA, the product of IRT1, which in turn represses IME1. The a1-α2 complex directly represses the expression of the RME1 gene, and the gene product of IME1 activates the meiosis pathway in MATa/α diploid cells in response to starvation.

Candidate Homo sapiens genes, from OCR of the figure and alias matching: PRKACG, PRKAR1A, PRKAR2A, PRKAR2B, PRKACA, PRKACB, PRKAR1B, CRTC1, SGCG, BCR, PARP3
